FMNL3
Organism: Homo sapiens
Identifier: Q8IVF7
Protein name: Formin-like protein 3

Regulation collected from pathway and interaction resources:
- AR (Androgen receptor) regulates transcription of FMNL3 [HTRIdb; PMID 20610535]
- STAT6 (Signal transducer and activator of transcription 6) regulates transcription of FMNL3 [PAZAR; PMID 21828071]
- hsa-miR-7973 targets the mRNA of FMNL3 [miRTarBase; PMID 32042028]
- Binding partners, no direction known: PRPF40A [HINT, HPRD, Lit-BM-17, SPIKE; PMID 9171351, 15231748, 16713569]

Intercellular roles and location: intracellular, plasma membrane